Organism: Homo sapiens
Assembly: Homodimer

Components:
- BATF (Basic leucine zipper transcriptional factor ATF-like, UniProt Q16520), 2 copies

Evidence: physical interaction evidence used in manual assertion (ECO:0000353); intact:EBI-26589023
References: PMID 28186491, PMID 23661758

Complex: bZIP transcription factor complex, BATF-BATF
Complex Portal accession: CPX-7002
Also called: BATF transcription factor complex

Transcription factor complex which binds to a specific DNA consensus sequence to regulate transcription.

Properties: Dimerization is mediated by the basic leucine-zipper (bZIP) 60-80 amino acid domain, consisting of a highly conserved DNA binding basic region and a more diversified leucine zipper dimerization region. The latter domain adopts an alpha helical structure where leucine, or leucine-like, side chains line up on the same side of the helix and interact with the alpha helix of the leucine zipper of the other family member to enable dimer formation. DNA binding specificity appears to be linked to low-affinity binding sites which guide transcription factors to their cognate target sites.

Gene Ontology: regulation of transcription by RNA polymerase II (GO:0006357); nucleus (GO:0005634); RNA polymerase II transcription regulatory region sequence-specific DNA binding (GO:0000977); DNA-binding transcription factor activity, RNA polymerase II-specific (GO:0000981); RNA polymerase II transcription regulator complex (GO:0090575)